Flt4+Kdr
Organism: Mus musculus

Ligands in cell-cell communication lists:
Vegfc (Vascular endothelial growth factor C): listed by CellChatDB v2, LIANA mouse consensus; VEGF signalling; secreted signaling; PMID 16633339
Vegfd (Vascular endothelial growth factor D): listed by CellChatDB v2; VEGF signalling; secreted signaling; PMID 16633340